Relations of Homo sapiens LINC01615 in Comparative Toxicogenomics Database, through Pathway Commons

LINC01615 is affected by aflatoxin B1 [PMID 30157460]; benzo[a]pyrene [PMID 30157460].